FOSL1 (Homo sapiens): relations recorded in Comparative Toxicogenomics Database
This database curates links between chemicals and genes. Its gene-to-gene pairs are inferred by rule, often only because both genes are linked to the same chemical, so the cited papers may not show a direct effect.

FOSL1 changes the state of AKT1 [PMID 35499148]; CHEK1 [PMID 22609303]; CXCL8 [PMID 31639410].
FOSL1 controls expression of ACTA2 [PMID 35499148]; CD44 [PMID 12839939]; CDH1 [PMID 35499148]; CXCL8 [PMID 15256456, 31639410]; FOSB [PMID 31639410]; MET [PMID 12839939]; PTEN [PMID 35499148]; RRM2; SNAI2 [PMID 35499148]; TP53 [PMID 35499148]; VIM [PMID 35499148].
FOSL1 has its expression controlled by AGT; EGF [PMID 24758408]; INS [PMID 28628672]; MIR34C [PMID 35499148]; NAT10 [PMID 35877022]; NOG [PMID 27188386].
FOSL1 is affected by 1,1,1-Trichloro-2-(o-chlorophenyl)-2-(p-chlorophenyl)ethane [PMID 22609851]; 1-chloro-2,4-dinitrobenzene [PMID 25236440]; 17alpha-ethynylestradiol [PMID 17555576, 20170705]; 17beta-estradiol [PMID 20106945, 22609851, 23019147, 24758408, 25210133, 31614463]; 2,3,7,8-tetrachlorodibenzodioxine [PMID 12377990, 16985168, 18691609, 19770486, 20106945, 21496263 and 7 more]; 2,3-dimethoxynaphthalene-1,4-dione [PMID 17547211]; 2-palmitoylglycerol [PMID 37199045]; 3-isobutyl-1-methyl-7H-xanthine [PMID 28628672]; 5-aza-2'-deoxycytidine [PMID 17630775, 21856257]; 5-fluorouracil [PMID 34151400]; Arsenic [PMID 32525701]; Arsenic Trioxide [PMID 29633893]; CH-223191 [PMID 23625689]; Copper [PMID 25167922]; DDT [PMID 18791200]; Delta(9)-tetrahydrocannabinol [PMID 18454173]; Glucose [PMID 17178593, 19225232]; LY294002 [PMID 18606715]; Lasiocarpine [PMID 32234424, 35690182]; Licochalcone B [PMID 33647349]; Mercury [PMID 17547211]; N(alpha)-methyl-L-tryptophan [PMID 31054353]; N-Nitrosopyrrolidine [PMID 32234424, 35690182]; N-benzyloxycarbonyl-L-leucyl-L-leucyl-L-leucinal [PMID 17148446]; N-methyl-N'-nitro-N-nitrosoguanidine [PMID 12634122, 26921499].
FOSL1 is affected by N-nitrosodimethylamine [PMID 17547211]; Nodularin [PMID 27061667]; O-methyleugenol [PMID 32234424, 35690182]; Resveratrol [PMID 23557933]; Rosiglitazone [PMID 11916924, 25596134]; S-(1,2-dichlorovinyl)-L-cysteine [PMID 35811015]; Silver [PMID 26014281, 27131904, 28959546]; U0126 [PMID 31639410]; Zinc deficiency [PMID 18593933]; acetylsalicylic acid [PMID 16893520, 21721879]; acrylamide [PMID 32763439, 35690182]; aflatoxin B1 [PMID 20106945, 21632981, 22100608, 32234424, 35690182]; all-trans-retinoic acid [PMID 33167477]; amphetamine [PMID 15814102]; antimony(0) [PMID 17547211]; antimycin A [PMID 33512557]; arachidonic acid [PMID 16704987]; atazanavir sulfate [PMID 32152650]; azathioprine [PMID 22623647]; benzo[a]pyrene [PMID 19770486, 20106945, 20713471, 21569818, 21632981, 22316170 and 4 more]; benzo[a]pyrene diol epoxide I [PMID 20382639]; bilirubin IXalpha [PMID 20196124]; bis(2-ethylhexyl) phthalate [PMID 31163220]; bisphenol A [PMID 20170705, 21786754, 27022677, 28628672, 29718440, 30903817 and 1 more]; butan-1-ol [PMID 29432896].
FOSL1 is affected by cadmium atom [PMID 21120746, 34352368]; cadmium dichloride [PMID 12634122, 19000923, 19010381, 20006635, 20061341, 21219922 and 2 more]; caffeine [PMID 35688186]; chenodeoxycholic acid [PMID 32152650]; chloroacetaldehyde [PMID 25596134]; chlorpromazine [PMID 15924885]; chromium atom [PMID 17547211]; cidofovir anhydrous [PMID 25596134]; cisplatin [PMID 16061661, 21151649, 25596134, 27392435]; clodronic acid [PMID 25596134]; clothianidin [PMID 35690182]; cocaine [PMID 12629581]; copper(II) sulfate [PMID 19549813]; crocidolite asbestos [PMID 10783328, 12839939, 14737115, 15520183, 17616677, 18687144 and 3 more]; curcumin [PMID 17148446]; cyclosporin A [PMID 19770486, 20106945, 23958496, 25562108, 25596134, 27989131 and 2 more]; cylindrospermopsin [PMID 24921660]; deguelin [PMID 33512557]; deoxycholic acid [PMID 32152650]; deoxynivalenol [PMID 33309878]; dexamethasone [PMID 28628672]; dichromium trioxide [PMID 12634122]; dicrotophos [PMID 28302478]; diethylstilbestrol [PMID 15766595]; dioxygen [PMID 25596134, 26516004].
FOSL1 is affected by diphenylcyclopropenone [PMID 25236440]; dipotassium bis[mu-tartrato(4-)]diantimonate(2-) trihydrate [PMID 17547211]; dorsomorphin [PMID 27188386]; entinostat [PMID 26272509, 27188386]; ethanol [PMID 29432896]; formaldehyde [PMID 28937961]; geraniol [PMID 27683099]; glycochenodeoxycholic acid [PMID 32152650]; glycocholic acid [PMID 32152650]; glycodeoxycholic acid [PMID 32152650]; hemin [PMID 20006635]; hydrogen peroxide [PMID 32949572]; hydroquinone [PMID 31256213]; ifosfamide [PMID 25596134]; indometacin [PMID 28628672]; iron dichloride [PMID 35984750]; isobutanol [PMID 29432896]; lead diacetate [PMID 12634122]; leflunomide [PMID 28988120]; lipopolysaccharide [PMID 9122163, 35811015]; mechlorethamine [PMID 31639410]; mercury dibromide [PMID 26272509, 27188386]; methylisothiazolinone [PMID 31629900]; methylmercury chloride [PMID 20061341, 28001369]; nefazodone [PMID 32152650].
FOSL1 is affected by neurotensin [PMID 17000667]; nickel atom [PMID 25583101]; nickel dichloride [PMID 17547211]; niclosamide [PMID 22576131]; nimustine [PMID 22609303]; okadaic acid [PMID 19000923, 31115591]; organoselenium compound [PMID 25167922]; p-chloromercuribenzoic acid [PMID 26272509, 27188386]; paracetamol [PMID 18544908, 29067470, 33387578]; paraquat [PMID 32680482, 35182771]; phenol [PMID 17547211]; phenylmercury acetate [PMID 26272509, 27188386]; phorbol 13-acetate 12-myristate [PMID 9122163, 17148446, 18755854]; picoxystrobin [PMID 33512557]; polycyclic arene [PMID 16002475]; potassium dichromate [PMID 17547211]; quartz [PMID 35499148]; quercetin [PMID 16800777, 21632981]; reactive oxygen species [PMID 25800948]; silicon dioxide [PMID 19073995, 22300531, 23623845, 25351596, 25895662, 27095093 and 1 more]; sodium arsenite [PMID 11353140, 12475910, 12634122, 12760830, 14523996, 19000923 and 3 more]; sodium dichromate [PMID 12760830]; sulforaphane [PMID 31838189]; tebufenpyrad [PMID 33512557]; temozolomide [PMID 31758290].
FOSL1 is affected by tert-butyl hydroperoxide [PMID 15336504]; triacsin C [PMID 16704987]; urethane [PMID 28818685]; valsartan [PMID 19225232]; withaferin A [PMID 33665778].
FOSL1 is in a complex with BRD4; IVL; JUN [PMID 11094261]; JUNB; JUND; MIR34C; PLAUR; RRM2.